An enzyme

[Reaction]
beta-alanopine + NAD+ + H2O = beta-alanine + pyruvate + NADH + H+

[Reactions in KEGG]
beta-Alanopine + NAD+ + H2O <=> beta-Alanine + Pyruvate + NADH + H+ (R00906)

[Substrates]
beta-alanopine; NAD+; H2O

[Products]
beta-alanine; pyruvate; NADH; H+

The enzyme described above: beta-alanopine dehydrogenase
EC 1.5.1.26
Class: Oxidoreductases > Acting on the CH-NH group of donors > With NAD+ or NADP+ as acceptor
Systematic name: N-(D-1-carboxyethyl)-beta-alanine:NAD+ oxidoreductase (beta-alanine-forming)

[History]
EC 1.5.1.26 created 1990

[References]
Sato M et al. Isolation of a new opine, beta-alanopine, from the extracts of the muscle of the marine bivalve mollusc Scapharca broughtonii. Comp Biochem Physiol 88B:803-806 (1987)
